XRCC4 (Homo sapiens): relations recorded in PhosphoSitePlus

XRCC4 has its phosphorylation controlled by CSNK2A1 [PMID 18077224, 20852255, 24275569]; PRKDC [PMID 12218164, 14599745, 15177042, 18452278, 18669648, 19690332 and 20 more].